Organism: Escherichia coli K-12 MG1655
Source: ECMDB

Proteins:
1-(5-phosphoribosyl)-5-[(5-phosphoribosylamino)methylideneamino] imidazole-4-carboxamide isomerase (hisA, b2024, P10371); ATP phosphoribosyltransferase (hisG, b2019, P60757); Aminoacyl-histidine dipeptidase (pepD, b0237, P15288); Histidine biosynthesis bifunctional protein hisB (hisB, b2022, P06987); Histidine biosynthesis bifunctional protein hisIE (hisI, b2026, P06989); Histidinol dehydrogenase (hisD, b2020, P06988); Histidinol-phosphate aminotransferase (hisC, b2021, P06986); Imidazole glycerol phosphate synthase subunit hisF (hisF, b2025, P60664); Imidazole glycerol phosphate synthase subunit hisH (hisH, b2023, P60595); Putative glutamine amidotransferase YafJ (yafJ, b0223, Q47147)

Metabolites:
AICAR; Adenosine triphosphate; D-Erythro-imidazole-glycerol-phosphate; Histidinol phosphate; Hydrogen ion; Imidazole acetol-phosphate; L-Aspartic acid; L-Glutamate; L-Histidine; L-Histidinol; NAD; NADH; Oxoglutaric acid; Phosphate; Phosphoribosyl pyrophosphate; Phosphoribosyl-AMP; Phosphoribosyl-ATP; PhosphoribosylformiminoAICAR-phosphate; Phosphoribulosylformimino-AICAR-P; Pyrophosphate; Water; alpha-Ketoglutarate

Reactions of these enzymes among the pathway's metabolites:
1. Phosphoribosyl pyrophosphate + Hydrogen ion => Pyrophosphate + Phosphoribosyl-ATP; enzyme: ATP phosphoribosyltransferase (hisG)
2. Phosphoribosyl-ATP + Water => Hydrogen ion + Pyrophosphate + Phosphoribosyl-AMP; enzyme: Histidine biosynthesis bifunctional protein hisIE (hisI)

Pathway: Histidine metabolism (ec00340)